MNXR193745: reaction in the MetaNetX namespace

Reaction: N-glycylclavaminate + H(+) + ADP + phosphate = clavaminate + glycine + ATP
Mass and charge balanced.
EC numbers: 6.3.1

The same reaction in each source database:
- MetaCyc RXN-22223: ATP + glycine + clavaminate => N-glycylclavaminate + ADP + phosphate + H+
